lanosten-3-ol-32-al
Rattus norvegicus, Comparative Toxicogenomics Database, MeSH C032444

Effects on cell and tissue processes:
- [[Ketoconazole results in decreased sterol metabolic process] which results in decreased metabolism of Mevalonic Acid] which results in increased abundance of lanosten-3-ol-32-al, in Microsomes, Liver (PMID 12617470)
